MAN1A2 (mannosidase, alpha, class 1A, member 2)
Signalling relations curated in SPIKE. Organism: Homo sapiens.

- Interacts with: SMAD9 (Y2H) [PMID 15231748]